Disease: Auriculocondylar syndrome
KEGG disease H01884
Also called: Question mark ears syndrome
Category: Congenital malformation

Auriculocondylar syndrome (ACS) is a rare craniofacial malformation syndrome characterized by mandibular hypoplasia and question-mark ears (QME). QMEs, consisting of a specific defect at the lobe-helix junction, can also occur as an isolated anomaly. Studies have indicated the essential role of endothelin 1 (EDN1) signaling through the endothelin receptor type A (EDNRA) in patterning the mandibular portion of the first pharyngeal arch. Mutations in the PLCB4 and GNAI3, predicted to function as signal transducers downstream of EDNRA, have recently been reported in ACS.

[Genes]
(ARCND1) GNAI3 (G protein subunit alpha i3)
(ARCND2A/2B) PLCB4 (phospholipase C beta 4)
(ARCND3/QME) EDN1 (endothelin 1)
(ARCND4) HDAC9 (histone deacetylase 9)

[Networks]
Hormone/cytokine signaling (nt06325)

[Classification]
Human diseases in ICD-11 classification > 20 Developmental anomalies > Multiple developmental anomalies or syndromes > LD25  Syndromes with face or limb anomalies as a major feature
Pathway-based classification of diseases > Endocrine system > nt06325  Hormone/cytokine signaling

[Cross-references]
ICD-11: LD25.3
MeSH: C538270
OMIM: 602483 614669 620458 615706 612798 620457

[References]
Shkalim V et al. Autosomal dominant isolated question mark ear. Am J Med Genet A 146A:2280-3 (2008) doi:10.1002/ajmg.a.32452
Rieder MJ et al. A human homeotic transformation resulting from mutations in PLCB4 and GNAI3 causes auriculocondylar syndrome. Am J Hum Genet 90:907-14 (2012) PMID:22560091 [ARCND1 ARCND2A]
Gordon CT et al. Heterogeneity of mutational mechanisms and modes of inheritance in auriculocondylar syndrome. J Med Genet 50:174-86 (2013) PMID:23315542 [ARCND2B]
Gordon CT et al. Mutations in endothelin 1 cause recessive auriculocondylar syndrome and dominant isolated question-mark ears. Am J Hum Genet 93:1118-25 (2013) PMID:24268655 [ARCND3/QME]
Romanelli Tavares VL et al. New locus underlying auriculocondylar syndrome (ARCND): 430 kb duplication involving TWIST1 regulatory elements. J Med Genet 59:895-905 (2022) PMID:34750192 [ARCND4]
